Organism: Paramagnetospirillum magneticum (strain ATCC 700264 / AMB-1) (Magnetospirillum magneticum)

Sub-pathway: LL-2,6-diaminopimelate from (S)-tetrahydrodipicolinate (succinylase route)
Step 1 of 3: 2,3,4,5-tetrahydropyridine-2,6-dicarboxylate N-succinyltransferase, gene dapD (amb3873), UniProt Q2W0E8, EC 2.3.1.117
  (S)-2,3,4,5-tetrahydrodipicolinate + succinyl-CoA + H2O = (S)-2-succinylamino-6-oxoheptanedioate + CoA [RHEA:17325]
  Location: Cytoplasm
  Evidence for the pathway: by sequence model
Step 3 of 3: Succinyl-diaminopimelate desuccinylase, gene dapE (amb3874), UniProt Q2W0E7, EC 3.5.1.18
  N-succinyl-(2S,6S)-2,6-diaminopimelate + H2O = (2S,6S)-2,6-diaminopimelate + succinate [RHEA:22608]
  Cofactors: Zn(2+), Co(2+)
  Function: Catalyzes the hydrolysis of N-succinyl-L,L-diaminopimelic acid (SDAP), forming succinate and LL-2,6-diaminopimelate (DAP), an intermediate involved in the bacterial biosynthesis of lysine and meso-diaminopimelic acid, an essential component of bacterial cell walls.
  Evidence for the pathway: by sequence model

Pathway: L-lysine biosynthesis via DAP pathway (amino-acid biosynthesis) in Paramagnetospirillum magneticum (strain ATCC 700264 / AMB-1) (Magnetospirillum magneticum).
